Network Pharmacology and Molecular Docking–Based Investigation: Prunus mume Against Colorectal Cancer via Silencing RelA Expression
Network Pharmacology and Molecular Docking–Based Investigation: Prunus mume Against Colorectal Cancer via Silencing RelA Expression. Minfeng Zhou, et al. Front Pharmacol. 2021;12:761980. PMC8640358, F5

Kyoto Encyclopedia of Genes and Genomes (KEGG) analysis in Cytoscape 3.8.2 software. The KEGG screening was conducted using Cytoscape 3.8.2 software. The association network between target genes and pathways was constructed. The target genes and KEGG pathways were scored according to the connectivity degree. A total of eight high expression of target protein include CASP3, BAX, RELA, EGFR, BCL2, CCND1, MAPK8, and VEGFA. The pathway involved in this process mainly includes the apoptosis pathway by KEGG analysis.

Text mining of the figure suggests these Homo sapiens genes: NFKBIA, EGF, IKBKB, CYP1A1, CCNB1, E2F1, CASP3, NCF1, RELA, VEGFA, CAV1, PRKCA, BAX, CDK1, ADRB1, MMP2, ADRB2, COL3A1, CASP9, BCL2L1, TOP2A, IL1A, GSTP1, PPP3CA, ICAM1, BCL2, PLAU, CXCL2, MMP3, PRKCB, RXRA, GSTM2, CHEK2, CYP1A2, PTGER3, ERBB3, MMP1, PTGS2, MMP9, AR, EGFR, HIF1A, ELK1, MAPK8, MYC, FOS, CYP3A4, CCND1, BIRC5, CXCL10, CASP8, CDKN1A
